Pathway figure: MAPK and JNK pathways regulate innate immunity and resistance to heavy metal toxicity
Paper: MAPping innate immunity. John A. T. Young, et al. Proc Natl Acad Sci U S A. 2004 Aug 31;101(35):12781-12782. PMC516471, F1
Automatic matches of the figure's words to Caenorhabditis elegans gene names (unchecked): mek-1, sek-1, kgb-1, vhp-1

Caption: MAPK and JNK pathways regulate innate immunity and resistance to heavy metal toxicity. Depicted is the nematode C. elegans, highlighting the digestive tract of this worm. From left to right is the pharynx, intestine that spans almost the entire animal, and the posterior with the anus. (I) Once ingested, bacterium expressing a PFT interacts with the intestinal cells in an unknown manner, causing the up-regulation of the MAPK kinase kinase (MAPKKK) NSY-1, which activates the MAPK kinase SEK-1 to ultimately up-regulate the p38 MAPK PMK-1. Additionally, the PFT increases the activity of the JNK-related kinase KGB-1 by an unknown mechanism. The combined action of PMK-1 and KGB-1 results in the increased expression of ttm-1 and ttm-2, which function to increase resistance to PFT. (II) The ingestion of pathogenic bacterium, such as Pseudomonas aerugonisa, results in the interaction of bacterial products with the intestinal cells. This interaction, although unknown, results in the up-regulation of the MAPKKK pathway, although the impact of these events on the transcriptome is still not known. Unlike interaction with PFT (I), this interaction does not require the JNK kinase KGB-1. PMK-1 is negatively regulated by the VHP-1 dual specificity phosphatase (MKP7). (III) In response to heavy metal stress, the JNK-1 kinase KGB-1 becomes activated by MAPKKK pathway to regulate resistance to stress. This interaction does not require the p38 MAPK PMK-1, and again the influence on the transcriptome of activating this pathway is unknown. The activity of KGB-1 is negatively regulated by VHP-1.
